TRAF2 role in the TNFR1 and TNFR2 signaling pathways
Inflammation and cancer cell survival: TRAF2 as a key player. Adriana Albini, et al. Cell Death Dis. 2025 Dec;16(1). PMC11997178, F2

TNFR1 is activated either by mTNF-α or sTNF-α and recruits TRADD, RIPK1, TRAF2 and cIAP1/2, forming Complex I. cIAP1/2 ubiquitinates RIPK1 creating a platform for the recruitment of TAB2/3 and TAK1 which, in turn, activate JNK, AP-1 and p38 resulting in cell survival and activates NIK, which triggers NF-kB activation promoting inflammation. When RIPK1 is deubiquitinated, cell death is triggered either through apoptosis, which is activated by the formation of the FADD/pro-caspase 8 complex, or through necroptosis, which is induced by the interaction between RIPK1 and RIPK3. TNFR2 is activated by mTNF-α and recruits TRAF2 and cIAP1/2 and, in this way, activates the noncanonical NF-kB pathway and cell proliferation. TNFR2 also activates Etk/Bmx, which, by forming a complex with VEGFR2, activates the PI3K/Akt/STAT5 axis

Candidate Homo sapiens genes, from OCR of the figure and alias matching: TRADD, FADD, STAT1, RIPK1, TAB2, TAB3, RIPK3, TRAF2, BMX
